ALYREF (THO complex 4)
Signalling relations curated in SPIKE. Organism: Homo sapiens.

- Member of: Spliceosomal E Complex (complex); pre-EJC complex (complex)
- Upstream: ATM regulates (effect not stated) ALYREF by phosphorylation [Matsuoka 2007, PMID 17525332]
- Interacts with: DDX39B (Y2H) [PMID 14667819, 17145710]; NXF1 (IP) [PMID 16713569]; EIF4A3 (Y2H) [PMID 17145710]; H2AX (IP) [PMID 20000738]